A biochemical reaction

Equation
4-Hydroxyphenylacetaldehyde + Dopamine <=> (S)-Norcoclaurine + H2O

Compounds
H2O (C00001, H2O)
Dopamine (C03758, C8H11NO2)
4-Hydroxyphenylacetaldehyde (C03765, C8H8O2)
(S)-Norcoclaurine (C06160, C16H17NO3)

Substrate-product pairs
Dopamine / (S)-Norcoclaurine (RC01071)
4-Hydroxyphenylacetaldehyde / (S)-Norcoclaurine (RC01072)

Pathways
Isoquinoline alkaloid biosynthesis (map00950)
Metabolic pathways (map01100)
Biosynthesis of secondary metabolites (map01110)

Modules
Reticuline biosynthesis, dopamine + 4HPAA => (S)-reticuline (M00943)

Name of this reaction: 4-hydroxyphenylacetaldehyde hydro-lyase (adding dopamine)
KEGG reaction R04305

Enzymes
4.2.1.79 2-methylcitrate dehydratase (EC 3.5.99.14)

Orthologs
(S)-norcoclaurine synthase (NCS, K13382)

Comment
multi-step reaction

Cross-references
RHEA: 16176
